# Acetyl-CoA + 27-O-Demethyl-25-O-desacetylrifamycin SV <=> CoA + 27-O-Demethylrifamycin SV
KEGG reaction R06997

[Equation]
Acetyl-CoA + 27-O-Demethyl-25-O-desacetylrifamycin SV <=> CoA + 27-O-Demethylrifamycin SV

[Compounds]
* CoA (C00010, C21H36N7O16P3S)
* Acetyl-CoA (C00024, C23H38N7O17P3S)
* 27-O-Demethyl-25-O-desacetylrifamycin SV (C14725, C34H43NO11)
* 27-O-Demethylrifamycin SV (C14727, C36H45NO12)

[Substrate-product pairs]
* CoA / Acetyl-CoA (RC00004)
* 27-O-Demethyl-25-O-desacetylrifamycin SV / 27-O-Demethylrifamycin SV (RC00037)

[Pathways]
* Biosynthesis of ansamycins (map01051)
* Biosynthesis of secondary metabolites (map01110)

[Orthologs]
* acetyltransferase (rif20, K16023)
